hey2 (ZFIN:ZDB-GENE-000526-1)
Organism: Danio rerio
Type: Gene Ontology causal activity model

Annotated activities:
- hey2 acts causally upstream of or within dorsal aorta morphogenesis [mutant phenotype: PMID 7584985]
- hey2 acts causally upstream of or within heart development [mutant phenotype: PMID 17715064]
- hey2 acts causally upstream of or within blood vessel morphogenesis [mutant phenotype: PMID 19815777]
- hey2 acts causally upstream of or within blood vessel development [genetic interaction: PMID 25834021]
- hey2 acts causally upstream of or within artery development [mutant phenotype: PMID 20549735]
- hey2 acts causally upstream of or within negative regulation of DNA-templated transcription [genetic interaction: PMID 17715064]
- hey2 acts causally upstream of or within Notch signaling pathway (part of arterial endothelial cell fate commitment) [mutant phenotype: PMID 11700560]
- hey2 acts causally upstream of or within artery morphogenesis [mutant phenotype: PMID 16753140]
- hey2 acts causally upstream of or within vasculogenesis [mutant phenotype: PMID 11700560]
- hey2 has protein binding; input gata5 [physical interaction: PMID 17715064]